Nalbuphine
Homo sapiens, Comparative Toxicogenomics Database, MeSH D009266

Nalbuphine results in increased expression of protein:
- PRL (PMID 17391744)

Interactions in context:
- Nalbuphine inhibits the reaction [SLC22A2 protein results in increased uptake of 4-(4-dimethylaminostyryl)-1-methylpyridinium] (PMID 21599003)

Effects on cell and tissue processes:
- Nalbuphine promotes the reaction [[Alcuronium co-treated with Flunitrazepam co-treated with Thiopental] results in increased histamine secretion mediated by immunoglobulin], in Plasma (PMID 1377455)
- Nalbuphine results in increased histamine secretion mediated by immunoglobulin, in Plasma (PMID 1377455)
- Nalbuphine results in decreased regulation of blood pressure, in Arteries (PMID 21547169)
- Nalbuphine results in decreased regulation of heart rate, in Heart (PMID 21547169)
- Nalbuphine affects vasoconstriction, in Blood Vessels (PMID 11524329)
